Guanylate binding protein family, member 6 (gene GBP6, UniProt Q0V7P3, BMDBP01587)

Organism: Bos taurus
Type: enzyme
General function: Involved in GTP binding

Associated metabolites:
Guanosine monophosphate